Kinetic measurements of one enzymatic reaction
Drosophila lebanonensis: alcohol dehydrogenase (EC 1.1.1.1).
  forward direction; recombinant; pH 9.5, 23.5 °C; Km(S-(+)-3-Methylbutan-2-ol) 0.00062 M, concentration(NAD+) 0.0005 M, kcat 8 s^-1, concentration(S-(+)-3-Methylbutan-2-ol) 5e-05 to 0.1 M, kcat/Km(S-(+)-3-Methylbutan-2-ol) 1.29e+04 M^-1 s^-1

Reaction: NAD+ + S-(+)-3-Methylbutan-2-ol <-> NADH + H+ + 3-Methylbutan-2-one (SABIO-RK)
MetaNetX Reaction: MNXR130027